# Ccdc141 (coiled-coil domain containing 141)

Organism: Mus musculus
Source: PhosphoSitePlus regulatory sites

Modified sites with a known effect (1):
- T91 phosphorylation: LLREADRtAEANKAQ | function: protein degradation | process: cell motility, induced | PMID 34298015

Protein type: Unknown function
UniProt: E9Q8Q6
